Reaction: (9Z)-octadecenoyl-CoA (MNXM1364155) [side 1] = (9Z)-octadecenoyl-CoA (MNXM1364155) [side 2]
Mass and charge balanced. Transport between compartments.
Compounds:
- (9Z)-octadecenoyl-CoA (MNXM1364155; chebi:57387), C39H64N7O17P3S, charge -4, SMILES CCCCCCCC/C=C\CCCCCCCC(=O)SCCNC(=O)CCNC(=O)[C@H](O)C(C)(C)COP(=O)([O-])OP(=O)([O-])OC[C@H]1O[C@@H](N2C=NC3=C2N=CN=C3N)[C@H](O)[C@@H]1OP(=O)([O-])[O-]

The same reaction in each source database:
- BiGG: Octadecenoyl-CoA (n-C18:1CoA) [peroxisome] = Octadecenoyl-CoA (n-C18:1CoA) [cytosol]
- BiGG: Octadecenoyl Coenzyme A [model boundary] = Octadecenoyl Coenzyme A [cytosol]
- BiGG: Octadecenoyl-CoA (n-C18:1CoA) [model boundary] = Octadecenoyl-CoA (n-C18:1CoA) [cytosol]
- BiGG: Octadecenoyl-CoA (n-C18:1CoA) [mitochondrion] = Octadecenoyl-CoA (n-C18:1CoA) [cytosol]
- Rhea: (9Z)-octadecenoyl-CoA(in) = (9Z)-octadecenoyl-CoA(out)
- ModelSEED: Oleoyl-CoA [inside] = Oleoyl-CoA [outside]
- VMH: Octadecenoyl-CoA (n-C18:1CoA) [cytosol] => Octadecenoyl-CoA (n-C18:1CoA) [peroxisome]
- VMH: Octadecenoyl-CoA (n-C18:1CoA) [cytosol] => Octadecenoyl-CoA (n-C18:1CoA) [mitochondrion]

Names: Fatty acid intracellular transport; Sink for Octadecenoyl Coenzyme A; Sink odecoa; Postulated transport reaction; TR_met1012_c_x; TR_met1012_c_r; TR_met1012_c_p

Source identifiers: BiGG ODECOAtx, BiGG SK_octdececoa_c, BiGG SK_odecoa_c, BiGG r1467, Rhea 45956, ModelSEED rxn32522, ModelSEED rxn32525, ModelSEED rxn32526, VMH ODECOAtx, VMH r1467
MetaNetX MNXR188569
